ASXL3
Type: protein
Organism: Homo sapiens
Identifier: Q9C0F0
Protein name: Putative Polycomb group protein ASXL3

Targets:
1. ASXL3 up-regulates the activity of BRD4 by binding. PMID 32669118
2. ASXL3 down-regulates the activity of CBX5 by binding. PMID 25450400
3. ASXL3 down-regulates the activity of KDM1A by binding. PMID 25450400
4. ASXL3 down-regulates the activity of NR1H3 by binding. PMID 25450400
5. ASXL3 down-regulates the activity of THR (protein family) by binding. PMID 25450400
6. ASXL3 down-regulates the activity of THRB by binding. PMID 25450400